Pathway figure: LK signaling and ABLKs in a post-mating defensive response
Paper: Leucokinin and Associated Neuropeptides Regulate Multiple Aspects of Physiology and Behavior in Drosophila. Dick R. Nässel. Int J Mol Sci. 2021 Feb;22(4):1940. PMC7920058, F9
Possible Drosophila melanogaster genes, matched automatically to the figure's text: dsx, vnc, Margin, Ctns, Lk, un

Caption: The role of LK signaling and ABLKs in a post-mating defensive response. (A) Pathway that regulates a defensive wing retraction response in female flies []. Mechanosensory cells in the wing margin send axons to the mesothoracic neuromere of the ventral nerve cord (VNC). They synapse on interneurons (CTNs) that modulate motoneurons, which retract the wings (not shown). A set of sensory cells (UNs) in the uterus synapse with the ABLKs. After mating, these UNs are stimulated by contents (not sex peptide) in the semen and activate the ABLKs. The ABLKs in turn activate the CTNs, and the defensive response is strengthened. (B) Diagram of the circuit regulating the defensive response. Virgin female flies do not display this wing defense response. This is ensured by a pathway where sensory inputs (courtship song and pheromones) to female-specific neurons that express the gene doublesex (Dsx) use GABA (γ-aminobutyric acid) to inhibit the CTNs. In mated flies, the UNs in the uterus activate ABLKs and the CTNs enhance the defensive response. A was drawn based on data in [] and B was redrawn from a figure in [].
